AsrA aminoglycoside-induced stress response ATP-dependent protease (asrA, PA0779)

Organism: Pseudomonas aeruginosa PAO1
Location: Cytoplasmic
General function: proteolysis, regulation of nitric oxide metabolic process, cellular response to antibiotic
Specific function: ATP-dependent peptidase activity, ATP binding, serine-type endopeptidase activity, sequence-specific DNA binding